toluene degradation II (aerobic) (via 4-methylcatechol) (MetaCyc pathway)

10 reactions in ModelSEED biochemistry, ordered through shared intermediates.

1. NAD + CoA + Acetaldehyde <=> NADH + Acetyl-CoA + H+
  acetaldehyde:NAD+ oxidoreductase (CoA-acetylating), rxn00171; EC 1.2.1.10; dG'0 -4.9 +/- 0.6 kcal/mol (openTECR)
2. Pyruvate + Acetaldehyde <=> 4-Hydroxy-2-oxovalerate
  4-hydroxy-2-oxopentanoate pyruvate-lyase (acetaldehyde-forming), rxn00540; EC 4.1.3.39; dG'0 -2.4 +/- 0.5 kcal/mol (eQuilibrator)
3. 4-Hydroxy-2-oxovalerate <=> H2O + (2Z)-2-hydroxypenta-2,4-dienoate
  unnamed reaction, rxn46208; dG'0 5.1 +/- 0.5 kcal/mol (eQuilibrator)
4. H2O + 2-Hydroxy-6-oxo-hept-2,4-dienoate => Acetate + H+ + 2-keto-4-pentenoate
  2-hydroxy-6-oxohepta-2,4-dienoate hydrolase, rxn17395; EC 3.7.1.-; dG'0 -18.5 +/- 0.5 kcal/mol (eQuilibrator)
5. H2O + 2-keto-4-pentenoate <=> 4-Hydroxy-2-oxovalerate
  2-keto-4-pentenoate (vinylpyruvate)hydratase, rxn17400; EC 4.2.1.80; dG'0 -0.6 +/- 0.4 kcal/mol (eQuilibrator)
6. NADH + O2 + H+ + Toluol => H2O + NAD + p-Cresol
  toluene-3-monooxygenase, rxn27336; EC 1.14.13.-
7. NADH + O2 + H+ + p-Cresol => H2O + NAD + 4-Methylcatechol
  m-cresol-methylcatechol, rxn20067; EC 1.14.13.-
8. O2 + 4-Methylcatechol => H+ + 2-hydroxy-5-methyl-6-oxohexa-2,4-dienoate
  RXN-11219.c, rxn21500; EC 1.13.11.2
9. H2O + 2-hydroxy-5-methyl-6-oxohexa-2,4-dienoate => Acetate + H+ + (2Z)-2-hydroxypenta-2,4-dienoate
  unnamed reaction, rxn45338; dG'0 -14.7 +/- 0.7 kcal/mol (eQuilibrator)
10. O2 + Toluol + Donor-H2 <=> H2O + p-Cresol + Acceptor
  TOLUENE-4-MONOOXYGENASE-RXN.c, rxn27337; EC 1.14.13.-

Classes: Toluene Degradation; Aromatic Compound Degradation; Degradation/Utilization/Assimilation

Contained in: superpathway of aerobic toluene degradation

Contains: 2-hydroxypenta-2,4-dienoate degradation; toluene degradation to 2-hydroxypentadienoate (via 4-methylcatechol); toluene degradation to 4-methylphenol